Organism: Homo sapiens

Complexes listed under this subunit:
[this subunit] x2 [PDB; PDB:9ba5, PDB:8k3j, PDB:9ba4, PDB:8k53]

Subunit: CNTN2